Reaction: mandelonitrile (MNXM1106178) + vicianose (MNXM4870) = (R)-vicianin (MNXM735871) + H2O (WATER)
Mass and charge balanced.
Compounds:
- mandelonitrile (MNXM1106178; chebi:16910), C8H7NO, charge 0, SMILES N#CC(O)C1=CC=CC=C1
- vicianose (MNXM4870; chebi:16177), C11H20O10, charge 0, SMILES OC1O[C@H](CO[C@@H]2OC[C@H](O)[C@H](O)[C@H]2O)[C@@H](O)[C@H](O)[C@H]1O
- (R)-vicianin (MNXM735871; chebi:16358), C19H25NO10, charge 0, SMILES N#C[C@H](O[C@@H]1O[C@H](CO[C@H]2OC[C@H](O)[C@H](O)[C@H]2O)[C@@H](O)[C@H](O)[C@H]1O)C1=CC=CC=C1
- H2O (WATER; mnx:WATER), H2O, charge 0, SMILES [H]O[H]

The same reaction in each source database:
- Rhea: (R)-vicianin + H2O = vicianose + mandelonitrile

Names: vicianin beta-glucosidase
EC numbers: 3.2.1.119 (vicianin beta-glucosidase)
Source identifiers: Rhea 14041
MetaNetX MNXR165643
